O0-O1a:*-*:O0-O1a; O0-O1a:*-*:O0-O1a
KEGG reaction class RC02755 (atom-type changes at the reaction centre, the different atoms and the matched atoms)

Substrate-product pairs
- Oxygen / Hydrogen peroxide

Reactions
- 2 Hydrogen peroxide <=> Oxygen + 2 H2O (R00009)

Pathways
- Glyoxylate and dicarboxylate metabolism (rn00630)
- Biosynthesis of secondary metabolites (rn01110)

Orthologs
- catalase [EC:1.11.1.6] (K03781)
